MNXR193948: reaction in the MetaNetX namespace

Reaction: 4 PMF [side 1] + 2 plastoquinol-9 [side 1] + O2 [side 1] = 4 PMF [side 2] + 2 plastoquinone-9 [side 1] + 2 H2O [side 1]
Mass and charge balanced. Transport between compartments.
EC numbers: 1.1.3

The same reaction in each source database:
- MetaCyc RXN1YI0-15: 2 a plastoquinol [inside] + dioxygen [inside] + 4 H+ [inside] => 2 a plastoquinone [inside] + 4 H+ [outside] + 2 H2O [inside]
